MNXR119405: 6-methoxypodophyllotoxin 7-glucoside glucosidase

Reaction: D-glucose + 5-Methoxypodophyllotoxin = 6-methoxypodophyllotoxin 7-glucoside + H2O
Mass and charge balanced.
EC numbers: 3.2.1

The same reaction in each source database:
- MetaCyc RXN-15506 (6-methoxypodophyllotoxin 7-glucoside glucosidase): 6-methoxypodophyllotoxin 7-glucoside + H2O => 6-methoxypodophyllotoxin + D-glucopyranose
- ModelSEED rxn41990 (6-methoxypodophyllotoxin 7-glucoside glucosidase): H2O + 6-methoxypodophyllotoxin 7-glucoside = D-Glucose + 6-methoxypodophyllotoxin
